Pathway: selenocysteinyl-tRNA(Sec) biosynthesis
Organism: Rhodopseudomonas palustris (strain BisA53)

Class: Aminoacyl-tRNA biosynthesis

Sub-pathway: L-seryl-tRNA(Sec) from L-serine and tRNA(Sec)
Step 1 of 1: Serine--tRNA ligase, gene serS (RPE_2700), UniProt Q07N47, EC 6.1.1.11
  tRNA(Ser) + L-serine + ATP = L-seryl-tRNA(Ser) + AMP + diphosphate + H(+) [RHEA:12292]
  tRNA(Sec) + L-serine + ATP = L-seryl-tRNA(Sec) + AMP + diphosphate + H(+) [RHEA:42580]
  Location: Cytoplasm
  Evidence for the pathway: by sequence model
